A compound

Properties:
* Formula: C37H35N2O10S3. 2Na
* Exact mass: 809.1249
* Mol weight: 809.86

Name of this compound: Fast green FCF
KEGG compound C19423

Cross-references:
* CAS: 2353-45-9
* PubChem: 124490095
